(R)-3-hydroxytetradecanoyl-coa (cpd16758) in ModelSEED biochemistry

formula C35H58N7O18P3S, charge -4, mass 989.0

BiGG R_3hmrscoa

Formed in:
- CoA + H+ + HMA <=> ACP + (R)-3-hydroxytetradecanoyl-coa (rxn12755)
- CoA + C14:0-Medium-chain length Polyhydroxyalkanoate. <=> Medium-chain length Polyhydroxyalkanoate growing. + (R)-3-hydroxytetradecanoyl-coa (rxn12762)
- NADPH + H+ + 3-Oxotetradecanoyl-CoA <=> NADP + (R)-3-hydroxytetradecanoyl-coa (rxn12769, EC 1.1.1.36)